Text mining of the figure suggests these Homo sapiens genes: IL2, JAK1, JAK3

Caption: Model for the putative mechanism by which Fsk-cAMPi negatively regulates IL-2R signaling in human T-cells. Multiple targets for Fsk-cAMPi regulation are shown. Fsk prevents the association of IL-2Rγ and β chain (a) as well as Jak3 activation and kinase activity (b). Stat5 activation (c), nuclear translocation (d), and DNA binding (e) are prevented, resulting in severe reduction in IL-2R signaling and T lymphocyte proliferation.
Paper: Forskolin-inducible cAMP Pathway Negatively Regulates T-cell Proliferation by Uncoupling the Interleukin-2 Receptor Complex. Georgialina Rodriguez, et al. J Biol Chem. 2013 Mar 8;288(10):7137-7146. PMC3591623, F7
Pathway figure: Model for the putative mechanism by which Fsk-cAMPi negatively regulates IL-2R signaling in human T-cells
